PLCB3: pathway-derived functional interactions
Reactome functional interaction network. Organism: Homo sapiens.

- PLCB3 acts on [activation] MAPK14.
- PLCB3 acts on and is acted on by [activation, catalysis, same complex, shared input] GNA11, GNA14, GNA15, GNAQ.
- PLCB3 acts on and is acted on by [catalysis, shared input] PLCB1, PLCB2, PLCB4.
- PLCB3 is acted on by [activation, same complex, shared input] GNB1, GNG2.
- PLCB3 is acted on by [activation] LPAR2, NHERF2.
- PLCB3 is acted on by [catalysis, same complex, shared input] GRIK3.
- PLCB3 is functionally linked, without direction, to [same complex, shared input] EDN1, EDNRA, EDNRB.